enabled by SSL2 Scer
Organism: Saccharomyces cerevisiae S288C
Type: Gene Ontology causal activity model

Activities:
1. DNA helicase activity, enabled by SSL2 [PMID 8202161]
   part of: transcriptional start site selection at RNA polymerase II promoter [PMID 34652274]

Gene products: SSL2